Export of Viral Ribonucleoproteins from Nucleus

Organism: Homo sapiens
Source: Reactome R-HSA-168274; GO: intracellular transport of virus (GO:0075733)

Influenza genomic RNA (vRNA), synthesized in the nucleus of the infected host cell, is packaged into ribonucleoprotein (RNP) complexes containing viral polymerase proteins and NP (nucleocapsid). NP trimers bind the sugar phosphate backbone of the vRNA. As influenza viral RNP complexes are too large for passive diffusion out of the nucleus, utilization of the cellular nuclear export machinery is achieved by viral adaptor proteins. Matrix protein (M1) is critical for export of the complex from the nucleus, mediating the interaction of the RNP complex with the viral NEP/NS2 protein, which in turn interacts with host cell CRM1/exportin-1 nuclear export protein (Martin, 1991; O'Neill, 1998; Neumann et al., 2000; Elton, 2001; Cros, 2003; Ye, 2006; reviewed in Boulo, 2006).
References, PMID: 11118210, 11119609, 16806605, 17081640

Parent pathway: Influenza Infection
Contains the pathways:
- Viral RNP Complexes in the Host Cell Nucleus (followed by: NEP/NS2 Interacts with the Cellular Export Machinery)
- NEP/NS2 Interacts with the Cellular Export Machinery

Genes (sub-pathways included) (33): AAAS, HSPA1A, NDC1, NUP107, NUP133, NUP153, NUP155, NUP160, NUP188, NUP205, NUP210, NUP214, NUP35, NUP37, NUP42, NUP43, NUP50, NUP54, NUP58, NUP62, NUP85, NUP88, NUP93, NUP98, POM121, POM121C, RAE1, RAN, RANBP2, SEC13, SEH1L, TPR, XPO1
Influenza A virus (A/Puerto Rico/8/1934(H1N1)) genes: M, NP, NS, PA, PB1, PB2
Influenza A virus genes: NS, Unknown